Organism: Brucella abortus (strain S19)

Member: tRNA-cytidine(32) 2-sulfurtransferase, gene ttcA (BAbS19_I07940), UniProt B2S568, EC 2.8.1.-
  cytidine(32) in tRNA + S-sulfanyl-L-cysteinyl-[cysteine desulfurase] + AH2 + ATP => 2-thiocytidine(32) in tRNA + L-cysteinyl-[cysteine desulfurase] + A + AMP + diphosphate + H(+) [RHEA:57048]
  Cofactors: Mg(2+), [4Fe-4S] cluster
  Location: Cytoplasm
  Evidence for the pathway: by sequence model

Pathway: tRNA modification in Brucella abortus (strain S19).
